Reaction: Cl- + 2 H+ + FAD + Isomalbrancheamide B <-> FADH2 + Malbrancheamide (SABIO-RK)

Malbranchea aurantiaca: Acting on paired donors with incorporation of molecular oxygen (EC 1.14), malA (L0E155). Source: Function and Structure of MalA/MalA', Iterative Halogenases for Late-Stage C-H Functionalization of Indole Alkaloids (PMID 28777910).
  H+ + Cl- + FAD + Isomalbrancheamide B => Malbrancheamide + FADH2; rate law Michaelis-Menten; recombinant; kcat 0.002 ± 0.0005 s^-1, concentration(Cl-) 0.05 M, Km(Isomalbrancheamide B) 4e-06 ± 8e-07 M, kcat/Km(Isomalbrancheamide B) 495 ± 0.6667 M^-1 s^-1, concentration(FAD) 0.0001 M, concentration(Isomalbrancheamide B) 1e-06 to 6e-05 M, concentration(unknown compound) 1.1e-06 M